# Acceptor
KEGG compound C16722

[Properties]
* Formula: NH2R

[Reactions]
* Agaritine + Acceptor <=> 4-Hydroxymethylphenylhydrazine + gamma-L-Glutamyl-acceptor (R03609, EC 2.3.2.9)

[Comment]
* Generic compound in reaction hierarchy
* Acceptor of gamma-L-glutamyltransferase EC 2.3.2.9
* R = aryl or cyclohexyl group

[Cross-references]
* PubChem: 96023246
* ChEBI: 15339
